MET activates STAT3

Organism: Homo sapiens
Source: Reactome R-HSA-8875791

The STAT3 transcription factor binds to activated MET through phosphorylated tyrosine residue Y1356 of MET. STAT3 may also bind to activated MET indirectly through GAB1, but this interaction has not been studied in detail. Activated MET induces phosphorylation of STAT3 at Y705, triggering STAT3 dimerization and nuclear translocation (Schaper et al. 1997, Boccaccio et al. 1998, Zhang et al. 2002, Cramer et al. 2005). Endocytosis of MET and interaction with STAT3 at endosomes may be required for sustained STAT3 phosphorylation in response to HGF stimulation (Kermorgant and Parker 2008). Activated SRC may also contribute to phosphorylation of STAT3 at Y705. STAT3 may promote HGF transcription in a SRC-dependent way, but this autocrine HGF loop may be limited to breast cancer cells (Wojcik et al. 2006, Sam et al. 2007). MET-mediated activation of STAT3 is implicated in anchorage independent cell growth and invasiveness downstream of HGF (Zhang et al. 2002, Cramer et al. 2005). MET can also interact with STAT1A, STAT1B and STAT5, but the biological importance of these interactions is not known (Runge et al. 1999).
Evidence (PubMed): 9440692, 17967179, 10558875, 11803465, 15838885, 18779368, 16407846, 9094433

Part of: Signaling by MET

Steps in order:

1. STAT3 binds activated MET receptor
STAT3 [cytosol] + HGF:p-4Y-MET dimer [plasma membrane] => HGF:p-4Y-MET dimer:STAT3 [plasma membrane]
The STAT3 transcription factor may bind, directly and indirectly, to activated MET. Direct binding of STAT3 involves phosphorylated tyrosine residue Y1356 of MET. Indirect binding of STAT3 to activated MET involves GAB1, but this interaction has not been studied in detail (Schaper et al. 1997, Boccaccio et al. 1998).
Where:
  HGF:p-4Y-MET dimer = complex of 2 HGF dimer:p-4Y-MET
  HGF dimer:p-4Y-MET = complex of p-4Y-MET {O4'-phospho-L-tyrosine at 1234, O4'-phospho-L-tyrosine at 1235, O4'-phospho-L-tyrosine at 1349, O4'-phospho-L-tyrosine at 1356}, HGF dimer
  HGF dimer = complex of HGF(495-728), HGF(32-494)
  HGF:p-4Y-MET dimer:STAT3 = complex of STAT3, HGF:p-4Y-MET dimer
Evidence (PubMed): 9440692, 9094433
Follows, from another pathway: MET dimers autophosphorylate (in MET Receptor Activation)
Next: step 2

2. MET phosphorylates STAT3
HGF:p-4Y-MET dimer:STAT3 [plasma membrane] + ATP [cytosol] => ADP [cytosol] + HGF:p-4Y-MET dimer [plasma membrane] + p-Y705-STAT3(1-770) [cytosol]
Catalysed by: HGF:p-4Y-MET dimer:STAT3 [plasma membrane], protein tyrosine kinase activity (active unit: HGF:p-4Y-MET dimer) (EC 2.7.10.2)
Activated MET phosphorylates STAT3 at Y705, triggering STAT3 dimerization and nuclear translocation (Boccaccio et al. 1998, Zhang et al. 2002, Cramer et al. 2005). Endocytosis of MET and interaction with STAT3 at endosomes may be required for sustained STAT3 phosphorylation in response to HGF stimulation (Kermorgant and Parker 2008). Activated SRC may also contribute to phosphorylation of STAT3 at Y705. STAT3 may promote HGF transcription in a SRC-dependent way, but this autocrine HGF loop may be limited to breast cancer cells (Wojcik et al. 2006, Sam et al. 2007).
Where:
  p-Y705-STAT3(1-770): with O4'-phospho-L-tyrosine at 705
Evidence (PubMed): 9440692, 17967179, 11803465, 15838885, 18779368, 16407846
Next: step 3

3. Phosphorylated STAT3 Forms Dimers
2 p-Y705-STAT3(1-770) => 2x(p-Y705-STAT3)
Takes place in: cytosol
As inferred from mouse, both non-phosphorylated and phosphorylated STAT3 can form dimers and enter the nucleus. Phosphorylation of STAT3 appears to change the equilibrium between these states, causing accumulation of phosphorylated STAT3 in the nucleus. Phosphorylated STAT3 dimers also activate transcription more efficiently.
Where:
  2x(p-Y705-STAT3) = complex of 2 p-Y705-STAT3(1-770)
Follows, from another pathway: p-Y705-STAT3 dissociates from IL6 receptor (in Activation of STAT3 by cadherin engagement); Phosphorylated STAT3 Dissociates from Leptin Receptor (in Signaling by Leptin); PTK6 phosphorylates STAT3 (in PTK6 Activates STAT3)
Next: step 4

4. Phosphorylated STAT3 Dimer Translocates to the Nucleus
2x(p-Y705-STAT3) [cytosol] => 2x(p-Y705-STAT3) [nucleoplasm]
As inferred from mouse, both non-phosphorylated and phosphorylated STAT3 are imported and exported from the nucleus. Phosphorylation shifts the equilibrium distribution of STAT3 to the nucleus.
Leads on, in another pathway, to: STAT3 binds SOCS3 promoter (in PTK6 Activates STAT3)

Genes (3): HGF, MET, STAT3